MNXR195415: palmitoyl-CoA:retinol O-acyltransferase

Reaction: hexadecanoyl-CoA (MNXM1106160) + all-trans-retinol (MNXM1363773) = all-trans-retinyl hexadecanoate (MNXM1137721) + CoA (MNXM727276)
Mass and charge balanced.
EC numbers: 2.3.1.76 (retinol O-fatty-acyltransferase)

The same reaction in each source database:
- KEGG R02367 (palmitoyl-CoA:retinol O-acyltransferase): Palmitoyl-CoA + Retinol <=> CoA + Retinyl palmitate
- MetaCyc RXN-12547: palmitoyl-CoA + all-trans-retinol => all-trans-retinyl palmitate + coenzyme A
- Rhea 38175: all-trans-retinol + hexadecanoyl-CoA = all-trans-retinyl hexadecanoate + CoA
- ModelSEED rxn01701 (Palmitoyl-CoA:retinol O-acyltransferase; R02367): Palmitoyl-CoA + Retinol = CoA + Retinol palmitate
